References for The BBSome Complex (BBSome) Family (TC 3.A.33)

Delvallée, C. and H. Dollfus. (2023). Retinal Degeneration Animal Models in Bardet-Biedl Syndrome and Related Ciliopathies. Cold Spring Harb Perspect Med 13:.
Lechtreck, K. (2022). Cargo adapters expand the transport range of intraflagellar transport. J Cell Sci 135:.
Liu, Y.X., R.K. Zhang, and Z.C. Fan. (2023). RABL4/IFT27 in a nucleotide-independent manner promotes phospholipase D ciliary retrieval via facilitating BBSome reassembly at the ciliary tip. J Cell Physiol 238: 549-565.
Liu, Y.X., W.J. Li, R.K. Zhang, S.N. Sun, and Z.C. Fan. (2023). Unraveling the intricate cargo-BBSome coupling mechanism at the ciliary tip. Proc. Natl. Acad. Sci. USA 120: e2218819120.
Martín-Salazar, J.E. and D. Valverde. (2022). CPLANE Complex and Ciliopathies. Biomolecules 12:.
Wingfield, J.L., K.F. Lechtreck, and E. Lorentzen. (2018). Trafficking of ciliary membrane proteins by the intraflagellar transport/BBSome machinery. Essays Biochem 62: 753-763.
Zhao, Y. and K. Rahmouni. (2022). BBSome: a New Player in Hypertension and Other Cardiovascular Risks. Hypertension 79: 303-313.